MNXR187699: reaction in the MetaNetX namespace

Reaction: oleanolate (MNXM20060) + Flavin (MNXM729101) + H2O (WATER) = Reduced flavin (MNXM728242) + O2 (MNXM735438) + oleanolic aldehyde (MNXM741754)
Not balanced or not checked.
Compounds:
- oleanolate (MNXM20060; chebi:82828), C30H47O3, charge -1, SMILES CC1(C)CC[C@]2(C(=O)[O-])CC[C@]3(C)C(=CC[C@@H]4[C@@]5(C)CC[C@H](O)C(C)(C)[C@@H]5CC[C@]43C)[C@@H]2C1
- Flavin (MNXM729101; seedM:cpd11630), C12H9N4O2*, charge 0, SMILES [*]N1C2=CC(C)=C(C)C=C2N=C2C(=O)NC(=O)N=C21
- H2O (WATER; mnx:WATER), H2O, charge 0, SMILES [H]O[H]
- Reduced flavin (MNXM728242; seedM:cpd21035), C12H11N4O2*, charge 0, SMILES [*]N1C2=CC(C)=C(C)C=C2NC2C(=O)NC(=O)N=C21
- O2 (MNXM735438; chebi:15379), O2, charge 0, SMILES O=O
- oleanolic aldehyde (MNXM741754; chebi:82827), C30H48O2, charge 0, SMILES CC1(C)CC[C@]2(C=O)CC[C@]3(C)C(=CC[C@@H]4[C@@]5(C)CC[C@H](O)C(C)(C)[C@@H]5CC[C@]43C)[C@@H]2C1

The same reaction in each source database:
- ModelSEED rxn47897: O2 + Reduced flavin + oleanolic aldehyde = H2O + 2 H+ + Flavin + Caryophyllin
